Pathway figure: Effect of ROS-mediated oxidization of PKM2 on cellular metabolism and redox balance
Paper: Posttranslational Modifications of Pyruvate Kinase M2: Tweaks that Benefit Cancer. Gopinath Prakasam, et al. Front Oncol. 2018;8:22. PMC5808394, F5

Caption: Effect of ROS-mediated oxidization of PKM2 on cellular metabolism and redox balance. Cancer cells produce large amounts of ROS that oxidize the cysteine (C) 358 residue of PKM2, which leads to the inhibition of PKM2 as well as a piling up of glycolytic intermediate glucose 6-phosphate which is then diverted into the PPP. The oxidative PPP facilitates the synthesis of NADPH + H+ which regenerates GSH thereby minimizing ROS-induced damages of the cancer cells. Abbreviations: ROS, reactive oxygen species; PPP, pentose phosphate pathway; NADPH, nicotinamide adenine dinucleotide phosphate; GSH, glutathione; GSSG, glutathione disulfide; H2O2, hydrogen peroxide; ETC, electron transport chain; PKM2, M2 isoform of pyruvate kinase; PPP, pentose phosphate pathway.
